N(7)-methylguanine-tRNA biosynthesis in Mycobacterium leprae (strain Br4923)

Class: tRNA modification

Member: tRNA (guanine-N(7)-)-methyltransferase, gene trmB (MLBr02622), UniProt B8ZTI4, EC 2.1.1.33
  guanosine(46) in tRNA + S-adenosyl-L-methionine = N(7)-methylguanosine(46) in tRNA + S-adenosyl-L-homocysteine [RHEA:42708]
  Evidence for the pathway: by sequence model
